Organism: Escherichia coli O6:K15:H31 (strain 536 / UPEC)

Member: Altronate oxidoreductase, gene uxaB (ECP_1505), UniProt Q0THR7, EC 1.1.1.58
  D-altronate + NAD(+) = keto-D-tagaturonate + NADH + H(+) [RHEA:17813]
  Evidence for the pathway: by sequence model
Member: Uronate isomerase, gene uxaC (ECP_3183), UniProt Q0TD14, EC 5.3.1.12
  D-glucuronate = D-fructuronate [RHEA:13049]
  aldehydo-D-galacturonate = keto-D-tagaturonate [RHEA:27702]
  Evidence for the pathway: by sequence model
Member: Mannonate dehydratase, gene uxuA (ECP_4658), UniProt Q0T8Y5, EC 4.2.1.8
  D-mannonate = 2-dehydro-3-deoxy-D-gluconate + H2O [RHEA:20097]
  Cofactors: Fe(2+), Mn(2+)
  Function: Catalyzes the dehydration of D-mannonate.
  Evidence for the pathway: by sequence model

Pathway: pentose and glucuronate interconversion (carbohydrate metabolism) in Escherichia coli O6:K15:H31 (strain 536 / UPEC).
